Organism: Bacillus subtilis 168
Source: SubtiWiki

Genes in order:
1. yxbC (BSU_39880): unknown
2. yxbD (BSU_39870): unknown

Repressed by: abrB, codY
Activated by: spo0A

Operon: yxbC to yxbD operon
